# exodeoxyribonuclease V beta chain exonuclease V 135 kD polypeptide (recB, PA4284); also called rorA

Organism: Pseudomonas aeruginosa PAO1
General function: DNA repair
Specific function: exodeoxyribonuclease V activity, ATP binding, hydrolase activity, DNA binding, nuclease activity